MNXR172091: non-specific serine/threonine protein kinase

Reaction: phosphorylated PER2 peptide (MNXM1099630) + ADP (MNXM40333) = PER2 peptide (MNXM1099631) + ATP (MNXM3)
Not balanced or not checked.
Compounds:
- phosphorylated PER2 peptide (MNXM1099630; sabiorkM:29953)
- ADP (MNXM40333; chebi:456216), C10H12N5O10P2, charge -3, SMILES NC1=NC=NC2=C1N=CN2[C@@H]1O[C@H](COP(=O)([O-])OP(=O)([O-])[O-])[C@@H](O)[C@H]1O
- PER2 peptide (MNXM1099631; sabiorkM:29954)
- ATP (MNXM3; chebi:30616), C10H12N5O13P3, charge -4, SMILES NC1=NC=NC2=C1N=CN2[C@@H]1O[C@H](COP(=O)([O-])OP(=O)([O-])OP(=O)([O-])[O-])[C@@H](O)[C@H]1O
EC numbers: 2.7.11.1 (non-specific serine/threonine protein kinase)

The same reaction in each source database:
- SABIO-RK 14193: ATP + PER2 peptide = ADP + phosphorylated PER2 peptide
